Ligand: Pgf
Organism: Mus musculus
Protein name: Placenta growth factor

Receptors in cell-cell communication lists:
1. Flt1 (Vascular endothelial growth factor receptor 1): listed by Baccin 2020, Cain 2020, CellChatDB v2, CellTalkDB, ConnectomeDB2025, NicheNet v1, Skelly 2018; VEGF signalling; secreted signaling; KEGG: mmu04370; inferred from the human pair; GrowthFactor; secreted ligand; curators' verdict: correct; PMID 16633338, 12796773, 7929268, 11329059, 14684734, 9452434
2. Nrp1 (Neuropilin-1): listed by Baccin 2020, CellTalkDB, ConnectomeDB2025, LIANA mouse consensus, NicheNet v1, OmniPath ligrecextra, Skelly 2018; inferred from the human pair; stimulation; GrowthFactor; secreted ligand; curators' verdict: correct; PMID 11986311, 9712843, 16189514
3. Nrp2 (Neuropilin-2): listed by Baccin 2020, CellTalkDB, ConnectomeDB2025, LIANA mouse consensus, NicheNet v1, OmniPath ligrecextra, Skelly 2018; inferred from the human pair; predicted; GrowthFactor; secreted ligand; curators' verdict: incorrect; PMID 12613545, 10748121, 16189514
4. A0A0R4J0A4: listed by OmniPath ligrecextra; stimulation; PMID 16633338, 17145710, 9452434, 20660291, 27009237, 14684734, 8700872, 11069911, 29193887, 19029957
5. Egfr (Epidermal growth factor receptor): listed by CellTalkDB; PMID 14764825
6. Flt1+Kdr: listed by LIANA mouse consensus
7. Kdr (Vascular endothelial growth factor receptor 2): listed by NicheNet v1; predicted